A pathway in Homo sapiens.

Steps of the pathway (the order is not curated; it follows the arrows of the diagram):
1. Acetyl-CoA is converted to Acetoacetyl-CoA (catalysed by ACAT2)
2. Acetoacetyl-CoA is converted to HMG-CoA (catalysed by (HMGCS1, HMGCS2))
3. HMG-CoA is converted to Mevalonic acid (catalysed by HMGCR)
4. Mevalonic acid is converted to Mevalonate-5-P (catalysed by MVK)
5. Mevalonate-5-P is converted to Mevalonate-5-PP (catalysed by PMVK)
6. Mevalonate-5-PP is converted to Isopentenyl-PP (catalysed by MVD)
7. Isopentenyl-PP is converted to Dimethylallyl-PP (catalysed by (IDI1, Idi2))
8. Dimethylallyl-PP is converted to Geranyl-PP (catalysed by (GGPS1, FDPS))
9. Geranyl-PP is converted to Farnesyl-PP (catalysed by (GGPS1, FDPS))
10. Farnesyl-PP is converted to PreSqualene (catalysed by FDFT1)
11. PreSqualene is converted to Squalene (catalysed by FDFT1)
12. Squalene is converted to Squalene-2,3-epoxide (catalysed by SQLE)
13. Squalene-2,3-epoxide is converted to Diepoxy-squalene (catalysed by SQLE)
14. Squalene-2,3-epoxide leads to Lanosterol (catalysed by LSS)
15. Diepoxy-squalene leads to 24,25-epoxycholesterol (dashed line)
16. Lanosterol leads to 24,25-dihydrolanosterol (catalysed by DHCR24; 9291139 has been found for Rat, not Mouse; PMID 23558541, 9291139)
17. Lanosterol leads to FF-MAS (catalysed by CYP51A1; PMID 23558541)
18. Lanosterol leads to 32-hydroxylanosterol (catalysed by CYP51A1)
19. 24,25-dihydrolanosterol leads to dihydro-FF-MAS (catalysed by CYP51A1; PMID 23558541)
20. 24,25-dihydrolanosterol leads to 4,4-dimethylcholest-8-enol (catalysed by (TM7SF2, CYP51A1); dashed line)
21. dihydro-FF-MAS leads to dihydro-T-MAS (catalysed by (TM7SF2, LBR); PMID 23558541)
22. dihydro-T-MAS leads to 4-methyl-4-carboxy zymostenone (catalysed by MSMO1; PMID 23558541)
23. 4-methyl-4-carboxy zymostenone leads to 4-methyl zymostenone (catalysed by NSDHL; PMID 23558541)
24. 4-methyl zymostenone leads to 4-methyl zymostenol (catalysed by HSD17B7; PMID 23558541)
25. 4-methyl zymostenol leads to Zymostenol (dashed line; multi-step process; PMID 23558541)
26. Zymostenol leads to Lathosterol (catalysed by EBP; PMID 23558541)
27. Lathosterol leads to 7-dehdrocholesterol (catalysed by SC5D; PMID 23558541)
28. 7-dehdrocholesterol leads to Cholesterol (catalysed by DHCR7; PMID 23558541)
29. Cholesterol inhibits DHCR24 (dashed line)
30. Cholesterol leads to 25-hydroxycholesterol (catalysed by CH25H)
31. Cholesterol leads to 7alpha-hydroxycholesterol
32. Cholesterol leads to Cholestenone
33. Cholesterol leads to 4beta-hydroxycholesterol
34. Cholesterol leads to 27-hydroxycholesterol (catalysed by CYP27A1)
35. Cholesterol leads to 24S-hydroxycholesterol (catalysed by CYP46A1)
36. Cholesterol + Acyl-CoA leads to (CE(16:1), Cholesteryl esters (CE), CE(18:1)) (catalysed by (SOAT1, SOAT2))
37. 25-hydroxycholesterol inhibits SREBF2
38. 25-hydroxycholesterol inhibits SREBF1
39. 25-hydroxycholesterol stimulates (NR1H3, NR1H2)
40. SREBF2 stimulates ACAT2
41. SREBF2 stimulates (HMGCS1, HMGCS2)
42. SREBF1 stimulates (ABCA1, ABCG1)
43. SREBF1 stimulates MYLIP
44. SREBF1 stimulates (FASN, ACSL1, ACSL3, ACSL4, ELOVL2, ELOVL3, ELOVL4, ELOVL5, FADS1, FADS2, SCD, Scd2, Acot1, ACOT2) + [Fatty acid biosynthesis]
45. (FASN, ACSL1, ACSL3, ACSL4, ELOVL2, ELOVL3, ELOVL4, ELOVL5, FADS1, FADS2, SCD, Scd2, Acot1, ACOT2) leads to others (9Z-palmitoleic acid, Oleic acid)
46. others (9Z-palmitoleic acid, Oleic acid) leads to (CE(16:1), Cholesteryl esters (CE), CE(18:1))
47. 7alpha-hydroxycholesterol leads to 7-oxocholesterol
48. 4,4-dimethylcholest-8-enol leads to 4-alpha-methylcholest-8-enol (catalysed by (NSDHL, MSMO1, HSD17B7); dashed line)
49. 4-alpha-methylcholest-8-enol leads to 4-alpha-methyl-cholest-8-enone (catalysed by MSMO1, HSD17B7; dashed line)
50. 4-alpha-methyl-cholest-8-enone leads to Zymostenol (catalysed by NSDHL; dashed line; Multiple steps involved)
51. FF-MAS is converted to dihydro-FF-MAS (catalysed by DHCR24; PMID 23558541)
52. FF-MAS leads to T-MAS (catalysed by (TM7SF2, LBR); PMID 23558541)
53. T-MAS is converted to dihydro-T-MAS (catalysed by DHCR24; PMID 23558541)
54. T-MAS leads to 4-methyl-4-carboxy zymosterone (catalysed by MSMO1; PMID 23558541)
55. 4-methyl-4-carboxy zymosterone is converted to 4-methyl-4-carboxy zymostenone (catalysed by DHCR24; PMID 23558541)
56. 4-methyl-4-carboxy zymosterone leads to 4-methyl zymosterone (catalysed by NSDHL; PMID 23558541)
57. 4-methyl zymosterone is converted to 4-methyl zymostenone (catalysed by DHCR24; PMID 23558541)
58. 4-methyl zymosterone leads to 4-methyl zymosterol (catalysed by HSD17B7; PMID 23558541)
59. 4-methyl zymosterol is converted to 4-methyl zymostenol (catalysed by DHCR24; PMID 23558541)
60. 4-methyl zymosterol leads to Zymosterol (catalysed by (MSMO1, NSDHL, HSD17B7); dashed line; multi-step process; PMID 23558541)
61. Zymosterol is converted to Zymostenol (catalysed by DHCR24; PMID 23558541)
62. Zymosterol leads to Cholestadienol (catalysed by EBP)
63. Cholestadienol is converted to Lathosterol (catalysed by DHCR24; PMID 23558541)
64. Cholestadienol leads to 7-dehydodesmosterol (catalysed by SC5D)
65. 7-dehydodesmosterol is converted to 7-dehdrocholesterol (catalysed by DHCR24; PMID 23558541)
66. 7-dehydodesmosterol leads to Desmosterol (catalysed by DHCR7)
67. Desmosterol inhibits SREBF2
68. Desmosterol inhibits SREBF1
69. Desmosterol stimulates NR1H3 (Desmosterol significantly increases protein levels of Nr1h3 (see ref. for more details); PMID 22156476)
70. Desmosterol stimulates (NR1H3, NR1H2)
71. Desmosterol leads to Cholesterol (catalysed by DHCR24; PMID 23558541)
72. NR1H3 stimulates SREBF1 (From the LipidMaps drawing, it is unclear if only Nr1h3 influences Srebf1, or the group Nr1h2/3 does this.)
73. 32-hydroxylanosterol leads to 4,4-dimethylcholesta- 5,8,24-trienol (catalysed by CYP51A1; dashed line)
74. 4,4-dimethylcholesta- 5,8,24-trienol leads to 14-demethyl-lanosterol (catalysed by (TM7SF2, CYP51A1); dashed line)
75. 14-demethyl-lanosterol leads to Zymosterol (catalysed by (NSDHL, MSMO1, HSD17B7); dashed line)

Gene products (49): SREBF1, ABCA1, CH25H, HMGCR, NR1H3, SOAT1, FASN, DHCR7, DHCR24, SC5D, EBP, NSDHL, CYP51A1, TM7SF2, MSMO1, HSD17B7, CYP46A1, CYP27A1, SOAT2, ACAT2, HMGCS1, HMGCS2, MVK, PMVK, MVD, SQLE, IDI1, IDI2, FDFT1, GGPS1, FDPS, LSS, NR1H2, ABCG1, MYLIP, SREBF2, ACSL1, ACSL3, ACSL4, ELOVL2, ELOVL3, ELOVL4, ELOVL5, FADS1, FADS2, SCD, ACOT1, ACOT2, LBR

Small molecules: 9Z-palmitoleic acid (PubChem-compound 445638), 7alpha-hydroxycholesterol (LIPID MAPS LMST01010013), Acetyl-CoA (LIPID MAPS LMFA07050281), CE(16:1) (Wikidata Q412366), Acetoacetyl-CoA (LIPID MAPS LMFA07050030), HMG-CoA (LIPID MAPS LMFA07050116), Mevalonic acid (LIPID MAPS LMFA01050352), Mevalonate-5-P (LIPID MAPS LMFA01050415), Mevalonate-5-PP (LIPID MAPS LMFA01050416), Isopentenyl-PP (LIPID MAPS LMPR01010008), Dimethylallyl-PP (LIPID MAPS LMPR01010001), Geranyl-PP (LIPID MAPS LMPR0102010001), Farnesyl-PP (LIPID MAPS LMPR0103010002), Squalene (LIPID MAPS LMPR0106010002), Squalene-2,3-epoxide (LIPID MAPS LMPR0106010010), Diepoxy-squalene (LIPID MAPS LMPR0106010038), Lanosterol (LIPID MAPS LMST01010017), 24,25-epoxycholesterol (LIPID MAPS LMST01010012), 24,25-dihydrolanosterol (LIPID MAPS LMST01010087), 32-hydroxylanosterol (LIPID MAPS LMST01010124), 4,4-dimethylcholesta- 5,8,24-trienol (LIPID MAPS LMST01010149), 4,4-dimethylcholest-8-enol (LIPID MAPS LMST01010225), 14-demethyl-lanosterol (LIPID MAPS LMST01010176), 4-alpha-methylcholest-8-enol (LIPID MAPS LMST01010197), Zymosterol (LIPID MAPS LMST01010066), 4-alpha-methyl-cholest-8-enone (LIPID MAPS LMST01010236), Zymostenol (LIPID MAPS LMST01010096), Lathosterol (LIPID MAPS LMST01010089), 7-dehdrocholesterol (LIPID MAPS LMST01010069), Cholestadienol (LIPID MAPS LMST01010206), 7-dehydodesmosterol (LIPID MAPS LMST01010121), Desmosterol (LIPID MAPS LMST01010016), Cholesterol (LIPID MAPS LMST01010001), 7-oxocholesterol (LIPID MAPS LMST01010049), Cholestenone (LIPID MAPS LMST01010015), 4beta-hydroxycholesterol (LIPID MAPS LMST01010014), 24S-hydroxycholesterol (LIPID MAPS LMST01010019), 25-hydroxycholesterol (LIPID MAPS LMST01010018), 27-hydroxycholesterol (LIPID MAPS LMST01010057), Cholesteryl esters (CE) (CHEBI:17002), Acyl-CoA (LIPID MAPS LMFA07050000), PreSqualene (Wikidata Q27088444), CE(18:1) (Wikidata Q27116670), Oleic acid (Wikidata Q207688), 4-methyl zymostenol (PubChem-compound 22212495), 4-methyl zymostenone, 4-methyl-4-carboxy zymostenone, dihydro-FF-MAS, dihydro-T-MAS, 4-methyl zymosterol, 4-methyl zymosterone, 4-methyl-4-carboxy zymosterone, FF-MAS (CAS 64284-64-6), T-MAS

Pathway name: Cholesterol metabolism with Bloch and Kandutsch-Russell pathways
Homo sapiens pathway, WikiPathways WP4718
This pathway was inferred from Mus musculus pathway [WP4346_106325.gpml] with a 94.0% conversion rate.
Classified as: lipid signaling pathway; cholesterol metabolic pathway; cholesterol biosynthetic pathway

This pathway is inspired by the Lipidmaps>Sterol lipids expended pathway display and extended with Scheme 1 from Acimovic et al 2013. Literature suggests that cholesterol synthesis preferentially starts with the Bloch pathway, however there is a shift to the Kandutsch-Russell part via lathosterol (Bae et al, 1997).

Dashed lines indicate that multiple steps are involved to create the final product. Several regulatory effects concerning the metabolites of cholesterol have been indicated as well. The content from the Bloch and Kandutsch-Russel pathways have been checked against literature, and differences compared to the original LipidMaps pathway have been coloured turquoise.

Linked pathways: Bloch Pathway; Kandutsch- Russell Pathway; Fatty acid biosynthesis
Diagram labels: LXRalpha/beta; Sterol biosynthesis; Sterol efflux; LDLR degradation
Notes on components:
- 9Z-palmitoleic acid: Assuming this is omega 7-type
- CE(16:1): Assuming this is omega-7 type
- Cholestadienol: aka 24-dehydrolathosterol
- PreSqualene: Annotated while assuming this compound is actually presqualene-diphosphate
- CE(18:1): Assuming this is omega-7 type
- Oleic acid: Aka C18:1 (omega 9)
- 4-methyl zymostenone: C12CC[C@@]3([H])C(C)[C](=O)CC[C@]3(C)C=1CC[C@]1(C)[C@@]([H])([C@@](C)([H])CC/CC(\C)/C)CC[C]21H
- 4-methyl-4-carboxy zymostenone: C12CC[C@@]3([H])C(C)(COOH)[C@@H](O)CC[C@]3(C)C=1CC[C@]1(C)[C@@]([H])([C@@](C)([H])CC/CC(\C)/C)CC[C]21H
- dihydro-FF-MAS: C12CC[C@@]3([H])C(C)(C)[C@@H](O)CC[C@]3(C)C=1CC[C@]1(C)[C@@]([H])([C@@](C)([H])CC/CC(\C)/C)CC=[C@@]21C
- dihydro-T-MAS: C12CC[C@@]3([H])C(C)(C)[C@@H](O)CC[C@]3(C)C=1CC[C@]1(C)[C@@]([H])([C@@](C)([H])CC/CC(\C)/C)CC[C]21H
- 4-methyl zymosterol: C12CC[C@@]3([H])C(C)[C@@H](O)CC[C@]3(C)C=1CC[C@]1(C)[C@@]([H])([C@@](C)([H])CC/C=C(\C)/C)CC[C]21H
- 4-methyl zymosterone: C12CC[C@@]3([H])C(C)[C](=O)CC[C@]3(C)C=1CC[C@]1(C)[C@@]([H])([C@@](C)([H])CC/C=C(\C)/C)CC[C]21H
- 4-methyl-4-carboxy zymosterone: C12CC[C@@]3([H])C(C)(COOH)[C@@H](O)CC[C@]3(C)C=1CC[C@]1(C)[C@@]([H])([C@@](C)([H])CC/C=C(\C)/C)CC[C]21H
- FF-MAS: aka 14-demethyl-14-dehydrolanosterol
- FF-MAS: C12CC[C@@]3([H])C(C)(C)[C@@H](O)CC[C@]3(C)C=1CC[C@]1(C)[C@@]([H])([C@@](C)([H])CC/C=C(\C)/C)CC=[C@@]21C SMILES
- T-MAS: C12CC[C@@]3([H])C(C)(C)[C@@H](O)CC[C@]3(C)C=1CC[C@]1(C)[C@@]([H])([C@@](C)([H])CC/C=C(\C)/C)CC[C]21H SMILES
References:
- Ačimovič J et al. (2013) Steroidal triterpenes of cholesterol synthesis. Molecules. PMID 23558541
- Dennis EA et al. (2010) A mouse macrophage lipidome. J Biol Chem. PMID 20923771
- Bae SH et al. (1997) Cholesterol biosynthesis from lanosterol: development of a novel assay method and characterization of rat liver microsomal lanosterol delta 24-reductase. Biochem J. PMID 9291139
- Bogan RL et al. (2012) Liver x receptor modulation of gene expression leading to proluteolytic effects in primate luteal cells. Biol Reprod. PMID 22156476